# CZF1 regulon (part 1 of 3)

Organism: Candida albicans SC5314
Source: YEASTRACT+
Targets: 4015 genes: 26 with DNA binding evidence, 4008 with expression evidence, 19 with both
Sign: positive means that the factor raises the gene's expression

ChIP (direct evidence; PMID 16682460). Strain SC5314. Condition: Control. Genes bound (2):
CZF1, EFG1

ChIP (direct evidence; PMID 16682460). Strain SC5314. Condition: YPS medium. Genes negatively regulated (1):
CZF1

EMSA (direct evidence; PMID 17768232). Strain SC5314. Condition: Control. Genes bound (1):
CZF1

Chip-on-chip (direct evidence; PMID 23855748). Strain SC5314. Condition: Opaque cells. Genes bound (21):
ADE5,7, C1_01510W_A, C1_10840C_A, C1_10850W_A, C2_00740C_A, C2_00750W_A, C3_05160C_A, COI1, CR_02630C_A, CR_06140W_A, CZF1, FAA4, HGT17, RFG1, RGS2, RIM2, STE2, WOR2, WOR3, WOR4, WSC4

Chip-on-chip (direct evidence; PMID 23855748). Strain SC5314. Condition: White cells. Genes bound (10):
ADE5,7, C1_01510W_A, C1_04990C_A, C6_00290W_A, COI1, CR_02630C_A, FAA4, RFG1, RHD1, WSC4

RT-PCR - wt vs mutant promoter sequence (direct evidence; PMID 25716417). Strain SC5314. Condition: Control. Genes positively regulated (1):
AFT2

RT-PCR - wt vs TF mutant (indirect evidence; PMID 18551173). Strain SC5314. Condition: Lee's medium + 50 µg/ml doxycycline at 30oC. Genes positively regulated (1):
WOR1

Microarray analysis - WT vs TF Deletion (indirect evidence; PMID 22359502). Strain DAY185. Condition: Grown from overnight YPD cultures and inoculated into 50 ml Spider medium at OD 0.2 for 8 hours at 37°C with 220-rpm agitation. Transcription factor gene deletion. Genes positively regulated (30):
ACE2, C2_08990C_A, C4_01340W_A, C4_07150W_A, CHT2, CIT1, CR_08260C_A, CSA1, CSA2, ERG6, FGR41, FGR6-4, GIN4, HGT12, HOG1, HTA2, PGA30, PGA39, PGA56, PGA6, PGA60, PGA63, PGA7, PMT1, PMT4,
RBT5, SCW11, SMF3, SYN8, TPO3

RT-PCR - wt vs TF mutant (indirect evidence; PMID 22897889). Strain SC5314. Condition: YPD 30.C. Genes negatively regulated (1):
GSL1

Western blot - wt vs TF mutant (indirect evidence; PMID 25716417). Strain SC5314. Condition: Control. Genes positively regulated (1):
AFT2

RNA-seq - wt vs TF overexpression (indirect evidence; PMID 33860578). Strain SC5314. Condition: YPD 3 hr 30.C. Genes positively regulated (4):
C2_02570W_A, C6_00730W_A, PHO100, C4_06320C_A

RNA-seq - wt vs TF overexpression (indirect evidence; PMID 33860578). Strain SC5314. Condition: YPD 3 hr 30.C. Genes positively regulated (4):
C2_02570W_A, C6_00730W_A, PHO100, C4_06320C_A

RNA-seq - wt vs TF mutant (indirect evidence; PMID 35107339). Strain SN425. Condition: YPS platted cells 4 days at 25.C. Genes positively regulated (10):
BMT9, CFL5, CSA1, FET31, FET33, FTR1, GDH3, MRS4, OPT1, SOD4

Microarray analysis - WT vs TF Deletion (indirect evidence; PMID 22359502). Strain DAY185. Condition: Grown from overnight YPD cultures and inoculated into 50 ml Spider medium at OD 0.2 for 8 hours at 37°C with 220-rpm agitation. Transcription factor gene deletion. Genes negatively regulated (37):
ADH1, ADH5, C1_05160C_A, C1_08350C_A, C1_11850W_A, C2_00750W_A, C2_00940W_A, C2_07630C_A, C3_01540W_A, C3_06860C_A, C4_04250W_A, C6_03370W_A, C7_01510W_A, CAP1, CAT1, DAK2, ERG1, GCA2, HGT6, IFE2, PFK2, PGA32, PGA4, PGA48, PIL1,
PIR1, PLB3, RBT1, RNR22, SGA1, SOD5, SSK2, STF2, UCF1, UPC2, YHB1, ZSF1

Microarray analysis - WT vs TF Deletion (indirect evidence; PMID 23855748). Strain AHY136. Condition: Grown on synthetic complete media supplemented with 100 μg/mL uridine and 2% glucose at 25°C. Transcription factor gene deletion. Genes negatively regulated (838):
AAF1, AAT1, ABP2, ACB1, ADAEC, ADE13, ADE8, AFG3, AGP2, AKL1, ALG7, ALK8, ALR1, ALS4, ALS5, ALS6, ALS7, AMN1, ANP1, APE3, APM4, APR1, APT1, AQY1, ARF1,
ARG4, ARG5,6, ARG8, ARH2, ARO10, ARO3, ARP3, ASR1, ASR3, BAT21, BAT22, BCY1, BIO32, BLM3, BUB2, BUB3, BUD20, C1_00310W_A, C1_00880W_A, C1_01300W_A, C1_01540W_A, C1_02000W_A, C1_02730W_A, C1_02740C_A, C1_02850W_A,
C1_03150C_A, C1_03990W_A, C1_04110W_A, RPN13, C1_04270C_A, C1_04440W_A, C1_04470C_A, C1_04700C_A, C1_04940C_A, C1_05200C_A, C1_05800C_A, C1_06390W_A, C1_06510C_A, C1_07630W_A, C1_08610C_A, C1_09070W_A, C1_09610W_A, C1_09750W_A, C1_09910C_A, C1_10140C_A, C1_10200C_A, C1_10570C_A, C1_10630C_A, C1_11080W_A, C1_11150W_A,
CIS312, C1_11720W_A, C1_11730W_A, C1_11850W_A, C1_12060C_A, C1_12240C_A, C1_12440W_A, C1_12580W_A, C1_12640W_A, C1_12660W_A, C1_12830C_A, C1_12840W_A, C1_13190W_A, C1_13250W_A, HMA1, C2_00190C_A, C2_00220C_A, C2_00230W_A, C2_00280C_A, C2_00290W_A, C2_00320W_A, C2_00350W_A, C2_00360C_A, C2_00390C_A, C2_00400C_A,
C2_00410C_A, C2_00420W_A, C2_00490W_A, RSC58, C2_00590W_A, C2_00600C_A, C2_00620C_A, C2_00650W_A, C2_00700W_A, C2_00740C_A, C2_00750W_A, C2_00760C_A, C2_00770W_A, C2_00810C_A, C2_00820W_A, RSC4, C2_00840W_A, C2_00870W_A, C2_00890W_A, C2_00900W_A, C2_01030W_A, C2_01070W_A, C2_01160W_A, C2_01190C_A, C2_01230W_A,
C2_01240C_A, C2_01250W_A, C2_01260W_A, C2_01310W_A, RPN9, C2_01340W_A, ENT2, C2_01420C_A, C2_01440C_A, C2_01450C_A, C2_01460C_A, C2_01490C_A, C2_01500W_A, C2_01510C_A, C2_01570W_A, C2_01650W_A, C2_01680C_A, C2_01720C_A, C2_01730W_A, C2_01750C_A, C2_01820C_A, C2_01910W_A, C2_01920C_A, C2_01960C_A, C2_02000W_A,
C2_02040W_A, C2_02050C_A, C2_02090W_A, C2_02110C_A, C2_02120W_A, C2_02130C_A, C2_02140C_A, C2_02150C_A, C2_02170W_A, ZRT3, C2_02260W_A, C2_02270C_A, C2_02280W_A, C2_02300W_A, C2_02330W_A, C2_02410W_A, C2_02420C_A, VAM6, C2_02490C_A, C2_02530W_A, C2_02540W_A, C2_02550C_A, SDH8, C2_02630W_A, C2_02660W_A,
C2_02710C_A, C2_02720W_A, ECS3, C2_02750C_A, MUD2, C2_02790C_A, C2_02800W_A, C2_02820C_A, C2_02840C_A, C2_02870W_A, ERI1, C2_02920W_A, C2_02930C_A, BNA31, C2_02960C_A, C2_03020C_A, C2_03140C_A, C2_03150C_A, C2_03260W_A, C2_03340W_A, C2_03360W_A, C2_03410W_A, C2_03420C_A, C2_03460C_A, C2_03550C_A,
C2_03560C_A, C2_03570C_A, C2_03780C_A, C2_03830W_A, SMX2, C2_03890W_A, C2_03900C_A, C2_03910C_A, C2_04000C_A, C2_04080W_A, C2_04100W_A, C2_04110W_A, C2_04120C_A, C2_04130W_A, C2_04160W_A, C2_04300C_A, C2_04320W_A, C2_04330C_A, CWR1, TIF33, C2_04380C_A, CIS303, C2_04520C_A, C2_04700C_A, C2_04730W_A,
C2_04740C_A, C2_04780W_A, C2_04790C_A, C2_04830W_A, C2_04850C_A, C2_04990W_A, C2_05040C_A, C2_05050C_A, C2_05080C_A, C2_05130W_A, C2_05160C_A, C2_05170W_A, C2_05220C_A, C2_05270W_A, C2_05290C_A, C2_05300C_A, C2_05330C_A, C2_05510C_A, C2_05520W_A, C2_05530C_A, ECS2, C2_05590C_A, C2_05640W_A, C2_05670C_A, OSH4,
C2_05770W_A, C2_05800C_A, C2_05810W_A, C2_05830C_A, C2_05840W_A, C2_05850C_A, C2_05900W_A, C2_05910W_A, C2_05960C_A, C2_06030W_A, C2_06040C_A, C2_06120C_A, C2_06230W_A, C2_06260W_A, C2_06280C_A, C2_06320W_A, C2_06430C_A, C2_06440C_A, C2_06510W_A, C2_06520C_A, C2_06530W_A, CIS302, SKY2, C2_06620W_A, C2_06660W_A,
C2_06740W_A, C2_06750C_A, C2_06770W_A, C2_06790W_A, C2_06800C_A, C2_06890C_A, C2_07010W_A, C2_07020C_A, C2_07030C_A, C2_07040W_A, HSH49, C2_07080C_A, SNF12, C2_07110C_A, C2_07140W_A, C2_07180W_A, C2_07190C_A, C2_07200W_A, C2_07220W_A, C2_07270W_A, C2_07290W_A, C2_07360W_A, C2_07370W_A, C2_07390C_A, C2_07410W_A,
C2_07420W_A, C2_07430C_A, C2_07440C_A, C2_07510W_A, NAM8, C2_07530C_A, C2_07550W_A, C2_07580W_A, C2_07610C_A, C2_07630C_A, C2_07640W_A, C2_07650C_A, C2_07680W_A, C2_07740W_A, C2_07760W_A, C2_07800W_A, C2_07810W_A, C2_07860W_A, C2_07920W_A, C2_08020C_A, C2_08090W_A, C2_08380C_A, C2_08420W_A, C2_08460C_A, C2_08510W_A,
C2_08620W_A, C2_08650W_A, C2_08690C_A, C2_08700C_A, C2_08750W_A, C2_08830W_A, C2_08840W_A, FPK1, C2_08920W_A, C2_08950W_A, C2_09030W_A, C2_09050C_A, C2_09100C_A, C2_09160W_A, C2_09180W_A, C2_09250W_A, C2_09290W_A, C2_09330C_A, C2_09340W_A, PPR11, RHA1, C2_09500W_A, C2_09560C_A, C2_09590C_A, C2_09610W_A,
C2_09670C_A, C2_09680W_A, C2_09690C_A, C2_09710C_A, C2_09760W_A, C2_09780C_A, C2_09810C_A, C2_09820W_A, C2_09850C_A, C2_09870W_A, C2_09920W_A, C2_09930W_A, C2_09960W_A, C2_09980W_A, C2_10010C_A, C2_10050W_A, C2_10060C_A, C2_10160W_A, C2_10170C_A, C2_10200W_A, C2_10300C_A, C2_10320C_A, C2_10460C_A, C2_10470C_A, MIG2,
C2_10670W_A, C2_10700C_A, C2_10720C_A, C2_10740C_A, ORC2, C2_10790C_A, C2_10820C_A, C2_10860C_A, C3_00010C_A, C3_00030C_A, SCM3, C3_01800C_A, C3_03930W_A, C3_05020W_A, C3_05280C_A, C3_05410W_A, C3_06860C_A, C4_00260W_A, C4_01120C_A, C4_01220C_A, C4_01300W_A, ATG11, PRE7, C4_02720C_A, C4_03990C_A,
C4_04860W_A, C4_05730W_A, C4_05830W_A, C4_05870C_A, C4_06370C_A, C4_07260W_A, UBC13, DNF2, C5_00850C_A, C5_01420W_A, C5_02110W_A, PRE4, SRG1, C5_02560C_A, C5_02620C_A, C5_03150W_A, C5_03260C_A, C5_03770C_A, C5_03930C_A, C5_04030W_A, C5_04850W_A, C5_04920C_A, C5_05140W_A, C6_01360W_A, C6_01420C_A,
C6_02940C_A, C6_03990C_A, C6_04120C_A, C7_00310C_A, C7_00780W_A, C7_00810W_A, C7_00880C_A, C7_01170C_A, C7_01230C_A, C7_01400C_A, C7_01430C_A, C7_01680C_A, C7_01910C_A, C7_02080W_A, C7_03030W_A, C7_03240W_A, C7_03260C_A, C7_03560W_A, C7_03860W_A, CAK1, CAN3, CBF1, CCP1, CCT2, CCT5,
CDC15, CDC21, CDC28, CDC39, CDC46, CDC5, CDC53, CDC55, CDC7, CFL2, CHS1, CHS5, CKA2, CKB1, CLB2, CLB4, CMK2, CNT, COG4, COQ5, COX17, COX8, COX9, CPA1, CPH1,
CPH2, CPR3, CPR6, CRD2, CRK1, CRZ1, CR_00470W_A, CR_00870C_A, CR_01220W_A, CR_02270C_A, ATG13, CR_03310C_A, CR_04680C_A, CR_06140W_A, CR_06980W_A, CR_07820W_A, CR_07830C_A, CR_09140C_A, CR_09410W_A, CR_09570W_A, CR_09580C_A, CR_09610C_A, CR_09660W_A, GNP2, CSH1,
CSM3, CSP37, CTA8, CUP9, CWC22, CWH8, CYC1, DAD2, DBF2, DCK1, DCK2, DCW1, DFG5, DIP5, DLD1, DOA1, DPB2, DPB4, DQD1, DSE1, EAP1, EBP7, ECM29, ECM42, EMC9,
ENT3, ERG20, ERG28, ERG7, ERG9, EXO70, FAB1, FAV2, FAV3, FEN12, FET34, FGR12, FGR14, FGR15, FGR22, FGR23, FGR24, FGR29, FGR51, FGR6-1, FGR6-10, FGR6-3, FGR6-4, FMA1, GAL10,
GAP1, GCD7, GCN4, GCV2, GDA1, GDT1, GIT2, GIT3, GLO1, GLO2, GLX3, GLY1, GNA1, GNP3, GPH1, GPI1, GPI13, GPI19, GPX2, GRE2, GRP2, GWT1, HAC1, HAL9, HAP42,
HEM15, HEM2, HEM3, HEM4, HEX3, HGT10, HIR1, HNM4, HOG1, HOS3, HSK3, HSM3, HSP104, HSP12, HYM1, IDP1, IFE1, IFF8, IFH1, IFK2, IFR1, ILV1, INO4, INP51, IPK2,
IPT1, ITR1, JEM1, KAR3, KIC1, KIN3, KIP3, KRE30, KRE9, KTR2, LCB4, LEM3, LIG4, LMO1, LPT1, LSP1, LTE1, LYS5, MAK5, MAL31, MSC7, MCT1, MDJ2, MDM10, MEC3,
MED1, MED16, MED18, MED4, MED5, MED8, MET1, MIG1, MIT1, MKK2, MNN12, MNN24, MNN4, MPP10, MRS4, MSF1, MSH3, MSS116, MSS4, MSU1, MTR10, MTR2, MTW1, MUQ1, NAD1,
NBN1, NCB2, NCE103, NCE4, NOC4, NOT3, NPL4, NRG1, NRG2, NSA1, OCA1, OPI1, OSM1, PDR16, PDR17, PDR6, PDS5, PEX22, PGA27, PGA55, PHHB, PHO13, PHO86, PIM1, PIR1,
PLB4.5, PLC2, PMI1, PMT4, PNC1, PNG2, POB3, POL2, POL30, POM152, POT1-2, PR26, PRB1, PRE2, PRE3, PRE6, PRE9, PRP3, PRP39, PRS1, PRS5, PSY2, PTH2, PTR22, PUP1,
PUP2, PUP3, PZF1, RAC1, RAD1, RAD23, RAD32, RAD7, RAP1, RAS1, RBR3, RBT4, RCK2, RCL1, RCT1, RDH54, RFA1, RFA2, RFC1, RFC5, RGS2, RHO2, RHO3, RHR2, RIM2,
RME1, RNR1, ROB1, ROD1, ROM2, RPB11, RPC11, RPC40, RPN1, RPN10, RPN2, RPS27A, RPT2, RPT4, RPT6, RRP15, RRP8, RSP5, RTA3, RXT3, SAM37, SAM50, SAP98, SAS2, SCH9,
SCT2, SDS22, SEH1, SER1, SER2, SET2, SFP1, SGO1, SGT1, SHA3, SHE9, SIT1, SKN1, SKN2, SLP2, SMD2, SMF12, SMF3, SMM1, SMP3, SNF2, SNO1, SNU114, SNX4, SOU1,
SPF1, SPO11, SPO7, SPP1, SPT5, SRR1, SSO2, SSY1, STE11, STP4, STT3, SUR2, SUV3, SWE1, SWR1, TAF14, TAZ1, TBP1, TEC1, TEF1, TFS1, THI6, TIF4631, TIM17, TLG2,
TOM1, TOR1, TPK2, TPS3, TRX2, UBC15, UBC8, UCF1, UGA1, URE2, URK1, UTP15, UTP21, UTP22, UTR2, VMA10, VMA5, VMA7, VPS20, VPS21, VPS24, VPS28, VPS33, VPS35, WH11,
WSC2, WSC4, XOG1, XUT1, YCS4, YHB1, YMC2, YOR1, YPT72, YTH1, ZCF10, ZCF20, ZSF1

Microarray analysis - WT vs TF Deletion (indirect evidence; PMID 23855748). Strain AHY136. Condition: Grown on synthetic complete media supplemented with 100 μg/mL uridine and 2% glucose at 25°C. Transcription factor gene deletion. Genes positively regulated (609):
ABP1, ABP140, ADH4, ADH5, ADO1, AIP2, ALG2, ALG5, ALG9, ALK2, ALO1, ALT1, ANT1, APM1, ARC1, ARD, ARF3, ARL3, ARO7, ASH2, ATP2, AYR1, AYR2, BMT1, BMT3,
BNI1, BRG1, BRN1, BRO1, BUD6, BUL1, C1_00090W_A, C1_00200C_A, C1_00410C_A, C1_00520W_A, C1_00530C_A, C1_01010W_A, C1_01210W_A, C1_01220C_A, C1_01580W_A, C1_01620C_A, C1_01710W_A, C1_01940C_A, C1_02020W_A, C1_02040C_A, C1_02470W_A, PMP5, C1_02770W_A, C1_02780W_A, C1_02960C_A,
C1_03400W_A, C1_03540C_A, C1_03690W_A, C1_04200C_A, C1_04350C_A, C1_04430C_A, C1_04530C_A, C1_04580C_A, C1_04600C_A, C1_05360C_A, C1_05520W_A, C1_05830W_A, C1_05920W_A, C1_05950C_A, C1_06420C_A, NAA20, C1_06920C_A, C1_07040C_A, C1_07050C_A, C1_07090C_A, C1_07510W_A, C1_08340C_A, C1_08470W_A, C1_08520C_A, C1_08840W_A,
C1_08890C_A, C1_08900W_A, C1_09390W_A, C1_09470C_A, C1_09620C_A, RFA3, C1_09790C_A, C1_10250C_A, C1_10690W_A, C1_10840C_A, C1_10960W_A, C1_11010C_A, C1_11250W_A, C1_11940C_A, CWP419, C1_12880C_A, C1_13030C_A, C1_13590W_A, C1_13720W_A, C1_13750C_A, C1_13810W_A, ATG12, C1_14180W_A, C1_14250C_A, C1_14270W_A,
C1_14310W_A, C1_14320C_A, C1_14330W_A, AEP3, C1_14480W_A, C2_01040W_A, C2_03290W_A, C2_05980C_A, C2_05990C_A, C2_06930C_A, C3_00100W_A, C3_00160C_A, C3_00210C_A, C3_00510W_A, C3_00730W_A, C3_00790W_A, C3_01420C_A, C3_01570W_A, C3_01670W_A, C3_01790C_A, C3_01850W_A, C3_01950C_A, C3_02060W_A, C3_02080W_A, C3_02190C_A,
C3_02210C_A, C3_02330C_A, C3_02620C_A, C3_02750W_A, C3_02760C_A, C3_02790W_A, C3_02880W_A, C3_02920W_A, C3_02930W_A, WSS1, C3_02990C_A, C3_03190C_A, C3_03200C_A, C3_03470W_A, C3_03620C_A, C3_03860W_A, C3_03980C_A, C3_04360W_A, C3_04410C_A, C3_04420W_A, C3_04630W_A, C3_04690C_A, C3_05080W_A, C3_05250C_A, C3_05300C_A,
C3_06110C_A, C3_06530W_A, C3_06730W_A, C3_06920W_A, C3_07330W_A, C3_07400W_A, C3_07580W_A, C3_07740W_A, C3_07820W_A, C3_07880C_A, C3_07940W_A, C4_00030C_A, C4_00060W_A, C4_00080C_A, C4_00210W_A, C4_00230W_A, C4_00380W_A, C4_00410W_A, C4_00420C_A, C4_00530C_A, C4_00660W_A, C4_00680W_A, C4_00700C_A, C4_00710W_A, C4_00800W_A,
C4_00810C_A, C4_00950C_A, C4_01860C_A, C4_01910W_A, C4_01930C_A, C4_01990W_A, C4_02150C_A, C4_02200C_A, C4_02210W_A, C4_02450W_A, C4_02660W_A, C4_02740W_A, C4_02880C_A, C4_02930W_A, C4_02960W_A, C4_03170W_A, C4_03580W_A, C4_03710C_A, C4_04090C_A, C4_04140W_A, C4_04160W_A, C4_04250W_A, C4_04270W_A, C4_04330C_A, C4_04600C_A,
C4_04650W_A, C4_04670C_A, C4_04760C_A, C4_04800W_A, C4_04810C_A, C4_04920W_A, C4_04930C_A, C4_04950W_A, C4_05340W_A, C4_05390W_A, C4_05640C_A, C4_05890W_A, C4_05980C_A, C4_06040W_A, C4_06240W_A, RVB1, C4_07200C_A, C4_07240W_A, C5_00170W_A, C5_00230C_A, C5_00800C_A, SET5, C5_01220W_A, C5_01290C_A, C5_01560C_A,
C5_01590W_A, C5_01980C_A, C5_02360C_A, C5_02410C_A, C5_02920W_A, C5_03210C_A, C5_03370C_A, C5_03480C_A, C5_03530C_A, C5_03640W_A, C5_03650C_A, C5_03670C_A, C5_03690W_A, C5_03700C_A, C5_03970W_A, C5_04120C_A, C5_04350C_A, C5_04720C_A, C5_04870W_A, C5_04940W_A, C5_04950C_A, C5_05000C_A, C5_05200C_A, PSY4, C5_05350W_A,
C5_05440C_A, OCT1, SME1, C6_00550W_A, C6_00640C_A, C6_00730W_A, AEP1, C6_01120C_A, C6_01210W_A, C6_01400W_A, GBU1, C6_02090C_A, CMI1, C6_02140W_A, C6_02480W_A, C6_02490C_A, C6_02740W_A, C6_02800W_A, C6_02880W_A, C6_03260W_A, C6_03290W_A, C6_03470W_A, CCZ1, C6_03590C_A, C6_04260C_A,
C6_04320C_A, C6_04410C_A, C6_04420W_A, C6_04440C_A, C6_04450W_A, C6_04480C_A, C7_00060C_A, C7_00190W_A, C7_00430W_A, C7_00630C_A, C7_01510W_A, C7_02260W_A, C7_02280W_A, C7_02920W_A, C7_03040W_A, C7_03310W_A, C7_04310C_A, C7_04320W_A, C7_04340C_A, CAN2, CAR1, CAR2, CAS5, CBR1, CCT3,
CCT6, CDC23, CDG1, CEK2, CET1, CGR1, CHT1, CHT3, CNH1, COQ6, COX15, CRH11, CRL1, CR_00060C_A, CR_00160C_A, CR_00220W_A, CR_00670C_A, CR_00690C_A, CR_00700W_A, BIO3, CR_02380C_A, CR_02390W_A, CR_02430C_A, CR_02930W_A, CR_03000C_A,
CR_03080C_A, CR_03110W_A, CR_03340C_A, CR_03350C_A, CR_03780C_A, CR_04140W_A, CR_04150W_A, CR_04390C_A, CR_04500C_A, CR_04650W_A, CR_04870C_A, CR_04880W_A, CR_05480W_A, CR_05860W_A, CR_06500C_A, CR_06690C_A, CR_06770C_A, CR_07170W_A, CR_07200W_A, CR_07230W_A, CR_07250C_A, CR_07760W_A, CR_08000C_A, CR_08170C_A, CR_08440W_A,
CR_08450C_A, CR_08520C_A, UBC9, CR_08590W_A, CR_08610W_A, CR_08880C_A, CR_08920W_A, UBC7, CR_09830W_A, CR_10000C_A, CR_10040W_A, CR_10130W_A, CR_10400W_A, CR_10640W_A, CR_10770W_A, CR_10800C_A, CR_10810C_A, SMD1, CR_10830C_A, CST5, CTA2, CTA26, CTA6, CTR1, CWH41,
CZF1, DAO1, DAP1, DOG1, DPP2, DTD2, DUR1,2, ECI1, ECM18, ELP3, ENG1, ERG12, ERG13, ERG2, ERG25, ERG26, ERG27, ERV1, ESS1, EST1, ETR1, EXG2, FAA21, FAD3, FAR1,
FAT1, FCY23, FET31, FGR10, FGR16, FGR41, FOX2, FUM11, FUR1, FUR4, GAP2, GAT1, GDI1, GLC3, GPD2, GPT1, GPX1, GRP1, GSH2, GST1, GUT2, HBR3, HEX1, HFL1, HGT7,
HMT1, HOC1, HPA2, HSP31, HSX11, HTS1, HXT5, HYR1, IAH1, IDI1, IDP2, IFF11, IHD2, IMP1, INO2, IRO1, KIP4, KRE5, LCB2, LDG3, LKH1, LRO1, LTP1, MAE1, MAL2,
MCA1, MDG1, MED10, MEP1, MET8, MEU1, MHP1, MIH1, MKC1, MNL1, MNN10, MNN14, MRP8, MRPL40, MRV2, MSM1, MTG1, MVD, NAM2, NCP1, NEP1, NIF3, NUP, NUP159, OAC1,
OFI1, OPI3, OPT2, OPT3, OPT4, ORC1, OSH3, OYE32, PBS2, PCT1, PEP1, PEX13, PEX19, PEX4, PEX5, PGA13, PGA38, PGA7, PGM2, PHM7, PHO112, PHO113, PHO114, PHO15, PHO87,
PHO91, PLB1, PLD1, POP2, POT1, POX1, POX1-3, POX18, PPT2, PRN3, PRN4, PRO1, PRO3, PSD1, PSD2, PST2, PST3, PTC6, PXA1, QDR2, QDR3, RAD10, RAD18, RAD51, RAD59,
RAS2, RAX1, RBE1, RCA1, RER2, RFX2, RHB1, RIB5, RIM8, RKI1, RNA1, RNH1, RNY11, RPP2A, RPS7A, RTT109, RUB1, RVS167, SAM2, SAP1, SAP10, SAP4, SAP5, SAP6, SCS7,
SCW11, SCW4, SDH1, SEC10, SFL1, SFT2, SHM2, SKN7, SKO1, SMD3, SNQ2, SOD2, SOG2, SOL3, SPS20, STT4, SUA72, SUL2, SVF1, TCC1, TFG1, TIM8, TLO1, TLO10, TLO13,
TLO34, TLO4, TRP1, TRP2, TRP3, TRP4, TRP5, TRR1, TSA1, UBA4, UBR1, UGA2, UGA6, URA5, URA6, VCX1, VPH2, VTC3, WOR3, XKS1, XYL2, YCP4, YKE2, YKU80, YMC1,
YPD1, YPT52, YPT7, YVH1, ZCF21, ZCF3, ZCF35, ZCF38, C3_07720C_A

RNA-seq analysis - TF Over-expression vs WT (indirect evidence; PMID 33860578). Strain SC3514. Condition: Grown in fresh YPD medium for 3h at 30 ºC. Transcription factor gene overexpression on allele A. Genes positively regulated (1420):
AAF1, ABD1, ABP1, ABP2, ACE2, ACF2, ADAEC, ADH2, ADH3, ADH4, ADH5, ADP1, AFG1, AGT1, AFT2, AGA1, AGE2, AGO1, AGP2, AGP3, AHP1, AKL1, AKR1, ALD6, ALG9,
ALK2, ALK8, ALS3, ALS6, ALS7, AMO1, AMS1, AOX1, APC1, APG7, APM1, APR1, AQY1, ARA1, ARE2, ARG1, ARG5,6, ARO9, ASE1, ASK1, ASM3, ASR1, ASR2, ASR3, ATC1,
ATG1, ATG15, ATO2, ATS1, AUR1, AUT7, AXL2, BBC1, BCK1, BCR1, BCY1, BDF1, BEM2, BFA1, BMH1, BMT7, BMT8, BNI1, BNR1, BRG1, BTA1, BUB1, BUB2, BUD14, BUD6,
C1_00020C_A, C1_00030C_A, C1_00100C_A, C1_00270W_A, C1_00310W_A, ATG18, C1_00530C_A, C1_00570C_A, C1_00630W_A, C1_00660C_A, C1_00920W_A, ORC6, C1_01130W_A, C1_01210W_A, C1_01220C_A, C1_01290C_A, C1_01360C_A, HOT1, C1_01400C_A, C1_01460W_A, C1_01510W_A, C1_01710W_A, C1_01840C_A, C1_01890C_A, C1_01900C_A,
C1_01930W_A, C1_02370C_A, PMP5, C1_02730W_A, RSC2, C1_02940C_A, C1_02960C_A, C1_03050W_A, TCB3, C1_03150C_A, C1_03170C_A, C1_03270W_A, C1_03330C_A, C1_03400W_A, C1_03430W_A, C1_03440C_A, C1_03470C_A, C1_03870C_A, IFD1, C1_04200C_A, C1_04220C_A, C1_04350C_A, C1_04460C_A, C1_04470C_A, C1_04620W_A,
NEO1, C1_04640W_A, C1_04700C_A, C1_04800C_A, C1_04940C_A, C1_05200C_A, C1_05440C_A, C1_05520W_A, C1_05890W_A, C1_05900W_A, C1_05920W_A, C1_05970W_A, C1_06190C_A, C1_06270W_A, C1_06340W_A, C1_06530C_A, C1_06600W_A, C1_06670W_A, C1_06750W_A, C1_06820W_A, C1_06920C_A, C1_06970C_A, C1_07010W_A, C1_07040C_A, C1_07260C_A,
C1_07340W_A, C1_07440W_A, C1_07450W_A, C1_07810C_A, C1_07860W_A, C1_07980C_A, C1_07990C_A, C1_08040W_A, C1_08110W_A, C1_08150C_A, OSH2, C1_08340C_A, C1_08390C_A, C1_08530W_A, YPK1, C1_08700W_A, C1_08780W_A, C1_08900W_A, C1_09000W_A, C1_09060C_A, MNN47, C1_09220W_A, C1_09280W_A, C1_09310C_A, C1_09320C_A,
C1_09340C_A, C1_09430W_A, C1_09540W_A, C1_09780C_A, C1_10090C_A, C1_10110W_A, C1_10140C_A, C1_10170W_A, C1_10240C_A, C1_10280C_A, C1_10350C_A, C1_10420C_A, GPC1, C1_10500W_A, C1_10540C_A, C1_10580C_A, TCB1, C1_10920W_A, C1_10980W_A, C1_11140W_A, C1_11200W_A, C1_11250W_A, C1_11260C_A, C1_11270W_A, C1_11280W_A,
C1_11300C_A, C1_11510C_A, C1_11580W_A, C1_11610C_A, C1_11620W_A, C1_11670W_A, C1_11690W_A, C1_11720W_A, C1_11730W_A, C1_11930W_A, C1_12060C_A, C1_12070C_A, POM1, C1_12140W_A, C1_12250C_A, C1_12400C_A, C1_12430W_A, C1_12700W_A, C1_13100W_A, C1_13240W_A, C1_13430C_A, C1_13590W_A, C1_13810W_A, ZMS1, C1_14030W_A,
APL1, C1_14060W_A, C1_14180W_A, RSC8, C1_14250C_A, C1_14310W_A, RPN11, C1_14500C_A, C1_14550C_A, C1_14560C_A, C2_00060C_A, C2_00090W_A, C2_00110W_A, C2_00180C_A, PRP18, C2_00220C_A, C2_00230W_A, C2_00270C_A, C2_00390C_A, C2_00510W_A, C2_00540W_A, C2_00730C_A, C2_00740C_A, C2_00750W_A, C2_00760C_A,
C2_00770W_A, RSC4, C2_00940W_A, ENT2, C2_01540W_A, C2_01680C_A, C2_01870C_A, C2_01930C_A, C2_02050C_A, ZRT3, C2_02220C_A, C2_02230C_A, C2_02390W_A, C2_02410W_A, C2_02490C_A, C2_02500W_A, C2_02550C_A, C2_02660W_A, MUD2, C2_02840C_A, C2_02920W_A, C2_03020C_A, C2_03110W_A, C2_03150C_A, C2_03290W_A,
C2_03360W_A, C2_03570C_A, C2_03780C_A, SNF6, C2_03970W_A, C2_04180C_A, C2_04870C_A, C2_05130W_A, C2_05170W_A, C2_05580W_A, C2_05640W_A, C2_05810W_A, C2_05820W_A, C2_05860C_A, C2_05910W_A, C2_06090W_A, C2_06320W_A, C2_06510W_A, C2_06630C_A, C2_06740W_A, C2_06890C_A, C2_06990W_A, C2_07180W_A, C2_07370W_A, C2_07390C_A,
C2_07410W_A, C2_07440C_A, C2_07630C_A, C2_07720C_A, C2_07740W_A, C2_07760W_A, C2_07770C_A, C2_07980W_A, C2_08020C_A, C2_08100W_A, YCK22, C2_08320C_A, C2_08330W_A, C2_08340C_A, C2_08450W_A, IRF1, C2_08950W_A, C2_08960C_A, C2_09100C_A, C2_09240C_A, C2_09420W_A, RHA1, C2_09540W_A, C2_09590C_A, C2_09610W_A,
C2_09620W_A, C2_09630C_A, C2_09680W_A, C2_09710C_A, C2_09800C_A, C2_09820W_A, C2_09980W_A, C2_10020C_A, C2_10130W_A, ECS1, C2_10300C_A, C2_10470C_A, MIG2, C2_10600W_A, C2_10630W_A, C2_10650W_A, C2_10670W_A, C2_10680W_A, C2_10730W_A, ORC2, C2_10790C_A, C2_10860C_A, C2_10870W_A, C3_00010C_A, C3_00030C_A,
C3_00100W_A, C3_00120W_A, C3_00130C_A, C3_00140W_A, C3_00360W_A, C3_00400C_A, C3_00440W_A, C3_00470W_A, C3_00680C_A, C3_00790W_A, EIS1, C3_00890C_A, C3_00940W_A, C3_01020W_A, C3_01130C_A, C3_01260C_A, C3_01510W_A, C3_01590W_A, C3_01680C_A, C3_01800C_A, PAL1, C3_01900C_A, C3_02140C_A, C3_02290W_A, C3_02340W_A,
C3_02570W_A, C3_02630C_A, C3_02750W_A, C3_02760C_A, C3_02870C_A, C3_02910W_A, C3_02980C_A, C3_03110W_A, C3_03150W_A, C3_03210W_A, C3_03230C_A, C3_03410C_A, C3_03430C_A, C3_03460C_A, PHB12, C3_03980C_A, C3_04190W_A, C3_04230W_A, C3_04260W_A, C3_04330C_A, C3_04410C_A, C3_04420W_A, C3_04460W_A, C3_04650W_A, C3_04700W_A,
C3_04720C_A, C3_04730C_A, C3_04800C_A, C3_04840C_A, C3_05290C_A, C3_05320W_A, C3_05380W_A, C3_05410W_A, C3_05450C_A, HAL3, C3_05990C_A, C3_06040W_A, C3_06110C_A, C3_06140W_A, C3_06170C_A, C3_06350W_A, C3_06400C_A, C3_06560W_A, C3_06660C_A, C3_06670C_A, C3_06690C_A, TAF12, C3_07070C_A, C3_07100C_A, C3_07110W_A,
DRS2, C3_07280C_A, C3_07330W_A, C3_07370W_A, C3_07460W_A, C3_07630C_A, RAD4, C3_07670W_A, C3_07760C_A, C3_07770C_A, C3_07820W_A, C3_07850W_A, C3_07880C_A, VMA6, C4_00030C_A, C4_00050W_A, C4_00070C_A, C4_00080C_A, C4_00100C_A, C4_00190W_A, C4_00260W_A, C4_00420C_A, C4_00460C_A, C4_00530C_A, C4_00590C_A,
C4_00680W_A, C4_00840W_A, C4_01220C_A, C4_01230C_A, C4_01420W_A, C4_01830C_A, C4_01860C_A, C4_02170C_A, C4_02330C_A, C4_02340W_A, C4_02570C_A, C4_02620C_A, C4_02660W_A, C4_02690W_A, C4_02740W_A, C4_02920W_A, C4_03000C_A, C4_03130W_A, CPD2, C4_03460C_A, C4_03500C_A, C4_03710C_A, C4_03990C_A, C4_04010W_A, C4_04140W_A,
C4_04190C_A, C4_04200C_A, C4_04240C_A, C4_04250W_A, C4_04270W_A, C4_04380C_A, C4_04400C_A, SAK1, C4_04510W_A, C4_04560C_A, C4_04620C_A, C4_04660C_A, C4_04670C_A, C4_04800W_A, C4_04860W_A, C4_04980W_A, C4_04990C_A, C4_05080C_A, C4_05350W_A, C4_05440C_A, C4_05580C_A, C4_05590W_A, SEG1, C4_05630W_A, C4_05900C_A,
C4_05980C_A, C4_06090C_A, NUM11, C4_06140C_A, C4_06150C_A, C4_06420W_A, C4_06620C_A, C4_06660W_A, C4_06730C_A, C4_06740C_A, C4_06770W_A, RVB1, MNN46, C4_07020C_A, C4_07080C_A, C4_07130W_A, C4_07200C_A, C4_07210W_A, C4_07220C_A, C5_00080C_A, C5_00100C_A, C5_00140C_A, C5_00150C_A, C5_00230C_A, C5_00330C_A,
C5_00380W_A, C5_00390C_A, C5_01220W_A, C5_01260W_A, C5_01350W_A, C5_01420W_A, C5_01470C_A, DOP1, C5_02110W_A, C5_02130W_A, OPY1, C5_02500C_A, C5_03140C_A, C5_03170C_A, C5_03430W_A, C5_03490C_A, C5_03510C_A, C5_03520W_A, C5_03570W_A, C5_03710C_A, C5_03810C_A, C5_03930C_A, C5_03960W_A, C5_04050W_A, C5_04140W_A,
C5_04260W_A, C5_04390C_A, C5_04470C_A, C5_04480C_A, C5_04870W_A, C5_05440C_A, C5_05510C_A, C6_00080C_A, RHT1, C6_00120W_A, C6_00170C_A, C6_00180C_A, C6_00210W_A, C6_00240C_A, C6_00250W_A, C6_00260W_A, C6_00270W_A, C6_00290W_A, C6_00310W_A, C6_00540W_A, C6_00710W_A, C6_00770C_A, C6_00800C_A, C6_00810C_A, C6_00890W_A,
AIP5, C6_00930C_A, C6_00940C_A, C6_01450C_A, C6_01460C_A, C6_01560W_A, GBU1, C6_01850W_A, C6_02020C_A, C6_02030C_A, C6_02090C_A, CMI1, C6_02140W_A, C6_02190C_A, C6_02330W_A, C6_02420W_A, C6_02490C_A, VPS9, C6_02640C_A, C6_02650C_A, C6_02660C_A, C6_02810C_A, C6_02930W_A, C6_02990W_A, C6_03050C_A,
C6_03180C_A, C6_03310W_A, C6_03460W_A, C6_03620C_A, C6_03990C_A, C6_04140C_A, C6_04320C_A, C6_04410C_A, C6_04420W_A, C6_04440C_A, C6_04470C_A, C6_04550C_A, C6_04650W_A, C7_00030W_A, C7_00070C_A, C7_00200W_A, C7_00210C_A, C7_00230W_A, C7_00260C_A, C7_00350C_A, C7_00410C_A, C7_00430W_A, C7_00610C_A, C7_00630C_A, INP52,
C7_00760C_A, C7_00770W_A, C7_00830C_A, GDA100, C7_00880C_A, MSC3, C7_01100C_A, C7_01170C_A, C7_01380W_A, C7_01390W_A, C7_01430C_A, C7_01940C_A, C7_01950W_A, C7_01960W_A, C7_02170C_A, C7_02190W_A, C7_02420C_A, C7_02430C_A, C7_02540W_A, DOA10, C7_02920W_A, C7_03030W_A, C7_03140W_A, C7_03150W_A, C7_03160W_A,
C7_03230C_A, C7_03240W_A, C7_03480W_A, C7_03560W_A, C7_03860W_A, C7_03890C_A, C7_03980W_A, C7_04000W_A, C7_04060W_A, C7_04090C_A, ENV7, C7_04120W_A, C7_04280C_A, CAN1, CAP4, CAS4, CAT1, CAT2, CCR4, CDC11, CDC13, CDC14, CDC19, CDC21, CDC23,

Systematic name: C4_06820C_A
Product: Zn(II)2Cys6 transcription factor CZRF1
